Regulon: VanR regulon
Organism: Pseudoalteromonas atlantica T6c
Source: RegPrecise 3
Regulator type: Transcription factor
Regulation mode: repressor
Size: 8 genes in 5 operons
Method: comparative genomics reconstruction; positions are relative to the first gene's start codon
Biological process: Vanillate utilization
Effector: Vanillate
Regulator family: GntR/Others
Regulator locus tag: Patl_0845
Regulog: VanR - Alteromonadales

Regulated operons:
- Patl_0858-Patl_0859. Sites: TTTGGATCCAAT at -200 (score 5.3); TTTGGCTGCAAT at -164 (score 3.8). Genes: Patl_0858: Rieske (2Fe-2S) region, ferredoxin; Patl_0859: 2-polyprenyl-6-methoxyphenol hydroxylase and related FAD-dependent oxidoreductases.
- vanR. Sites: GTTGGATCCATT at -242 (score 4.7); ATTGGATCCAAT at -189 (score 5.5); ATTGGATCCAAT at -72 (score 5.5). Genes: vanR (Patl_0845): Transcriptional regulator for ferulate or vanillate catabolism, GntR family.
- vanA. Sites: ATTGGATCCAAT at -202 (score 5.5); ATTGGATCCAAT at -85 (score 5.5); AATGGATCCAAC at -32 (score 5.1). Genes: vanA (Patl_0844): vanillate O-demethylase oxygenase subunit oxidoreductase protein (EC 1.14.13.-).
- Patl_0852. Sites: CTTCGATCCAAC at -260 (score 3.8); TATTCATCCAAT at -63 (score 3.7). Genes: Patl_0852: Vanillate O-demethylase oxygenase subunit (EC 1.14.13.82).
- Patl_0867-doxX-vanB. Sites: TGTGGATGCAGT at -94 (score 3.6); TATGTATCCATT at -1 (score 4.3). Genes: Patl_0867: Vanillate O-demethylase oxygenase subunit (EC 1.14.13.82); doxX (Patl_0868): conserved membrane protein; vanB (Patl_0869): Vanillate O-demethylase oxidoreductase (EC 1.14.13.-).
